Reaction: NADH + 1-Fluoro-3-hydroxyacetonephosphate = 1-Fluorodeoxyglycerol 3-phosphate + NAD(+)
Not balanced or not checked.
Compounds:
- NADH (MNXM10; chebi:57945), C21H27N7O14P2, charge -2, SMILES NC(=O)C1=CN([C@@H]2O[C@H](COP(=O)([O-])OP(=O)([O-])OC[C@H]3O[C@@H](N4C=NC5=C4N=CN=C5N)[C@H](O)[C@@H]3O)[C@@H](O)[C@H]2O)C=CC1
- 1-Fluoro-3-hydroxyacetonephosphate (MNXM164036; sabiorkM:25370)
- 1-Fluorodeoxyglycerol 3-phosphate (MNXM165487; sabiorkM:25374)
- NAD(+) (MNXM8; chebi:57540), C21H26N7O14P2, charge -1, SMILES NC(=O)C1=CC=C[N+]([C@@H]2O[C@H](COP(=O)([O-])OP(=O)([O-])OC[C@H]3O[C@@H](N4C=NC5=C4N=CN=C5N)[C@H](O)[C@@H]3O)[C@@H](O)[C@H]2O)=C1

The same reaction in each source database:
- SABIO-RK: NADH + H+ + 1-Fluoro-3-hydroxyacetonephosphate = NAD+ + 1-Fluorodeoxyglycerol 3-phosphate

Names: glycerol-3-phosphate dehydrogenase (NAD(+))
EC numbers: 1.1.1.8 (glycerol-3-phosphate dehydrogenase (NAD(+)))
Source identifiers: SABIO-RK 10470
MetaNetX MNXR129745
